Receptor: IFNGR1+IFNGR2
Organism: Homo sapiens

Ligands in cell-cell communication lists:
IFNG (Interferon gamma): listed by CellCall (via LIANA), CellChatDB (via LIANA), CellChatDB v2, CellPhoneDB v5, Cellinker (via LIANA), ICELLNET (via LIANA), ICELLNET v2, LIANA consensus, OmniPath ligrecextra; IFN-II signalling; secreted signaling; KEGG: hsa04060; Signaling by Interferon; ligand-receptor; Cytokine: type 2; stimulation; PMID 9208871, 15032600, 23898330, 10986460, 7673114, 12165521, 11250200, 10811850